7-epi-iridoid synthase
Rhea reaction RHEA:61432

Enzyme classification: EC 1.3.1.123, 7-epi-iridoid synthase
Equation: (R)-8-oxocitronellyl enol + NADP(+) = (6E)-8-oxogeranial + NADPH + H(+)
Participants:
- (R)-8-oxocitronellyl enol: CHEBI:144487; formula C10H16O2, charge 0; SMILES C/C(C=O)=C\CC[C@@H](C)/C=C/O
- NADP(+) [NADP(3−)]: CHEBI:58349; formula C21H25N7O17P3, charge -3; SMILES NC(=O)c1ccc[n+]([C@@H]2O[C@H](COP(=O)([O-])OP(=O)([O-])OC[C@H]3O[C@@H](n4cnc5c(N)ncnc54)[C@H](OP(=O)([O-])[O-])[C@@H]3O)[C@@H](O)[C@H]2O)c1
- (6E)-8-oxogeranial: CHEBI:64239; formula C10H14O2, charge 0; SMILES C/C(C=O)=C\CC/C(C)=C/C=O
- NADPH [NADPH(4−)]: CHEBI:57783; formula C21H26N7O17P3, charge -4; SMILES NC(=O)C1=CN([C@@H]2O[C@H](COP(=O)([O-])OP(=O)([O-])OC[C@H]3O[C@@H](n4cnc5c(N)ncnc54)[C@H](OP(=O)([O-])[O-])[C@@H]3O)[C@@H](O)[C@H]2O)C=CC1
- H(+) [hydron]: CHEBI:15378; formula H, charge 1; SMILES [H+]
Reaction SMILES (left to right): C/C(C=O)=C\CC[C@@H](C)/C=C/O.NC(=O)C1=CC=C[N+]([C@@H]2O[C@H](COP(=O)([O-])OP(=O)([O-])OC[C@H]3O[C@@H](N4C=NC5=C4N=CN=C5N)[C@H](OP(=O)([O-])[O-])[C@@H]3O)[C@@H](O)[C@H]2O)=C1>>C/C(C=O)=C\CC/C(C)=C/C=O.NC(=O)C1=CN([C@@H]2O[C@H](COP(=O)([O-])OP(=O)([O-])OC[C@H]3O[C@@H](N4C=NC5=C4N=CN=C5N)[C@H](OP(=O)([O-])[O-])[C@@H]3O)[C@@H](O)[C@H]2O)C=CC1.[H+]
Status: approved, chemically balanced.
Cross-references: MetaCyc RXN-20749

Enzymes curated in Swiss-Prot (1 proteins, 1 organisms):
- Antirrhinum majus (Garden snapdragon): ISY, (S)-8-oxocitronellyl enol synthase (A0A221J5P3; physiological direction right-to-left; experimental; PMID:28701463)

Literature: PMID:30664302, PMID:28701463
